Alpha-D-glucose 1-phosphate phosphatase YihX (yihX, b3885, UniProt P0A8Y3)

Organism: Escherichia coli K-12 MG1655
EC: 3.1.3.10
General function: dephosphorylation
Specific function: Catalyzes the dephosphorylation of alpha-D-glucose 1-phosphate (Glc1P) and, to a lesser extent, of other sugar phosphates (PubMed:16990279) (PubMed:25484615). Has no activity with the beta form of Glc1P. In addition, YihX has significant phosphatase activity against pyridoxal phosphate (PLP) and low beta-phosphoglucomutase activity (PubMed:16990279).

Pathways:
Glycolysis / Gluconeogenesis (ec00010); Microbial metabolism in diverse environments (ec01120)

Gene Ontology:
Function: dephosphorylation; glucose-1-phosphatase activity; magnesium ion binding; manganese ion binding